A human gene variant entry

Variations
  mutations; OmimVar: 612779

Name of this variant: DPYD deficiency
KEGG variant 1806v1, Homo sapiens
Type: 
Gene: DPYD  dihydropyrimidine dehydrogenase
